Dexamethasone (part 12 of 41)
Homo sapiens, Comparative Toxicogenomics Database, MeSH D003907

- [INS protein co-treated with Dexamethasone co-treated with 1-Methyl-3-isobutylxanthine co-treated with Indomethacin co-treated with bisphenol A] results in increased expression of EPB41L4B mRNA (PMID 28628672)
- [INS protein co-treated with Dexamethasone co-treated with 1-Methyl-3-isobutylxanthine co-treated with Indomethacin co-treated with bisphenol A] results in increased expression of EPC1 mRNA (PMID 28628672)
- [INS protein co-treated with Dexamethasone co-treated with 1-Methyl-3-isobutylxanthine co-treated with Indomethacin co-treated with bisphenol S] results in decreased expression of EPHA4 mRNA (PMID 28628672)
- [INS protein co-treated with Dexamethasone co-treated with 1-Methyl-3-isobutylxanthine co-treated with Indomethacin co-treated with bisphenol A] results in increased expression of EPHB6 mRNA (PMID 28628672)
- [INS protein co-treated with Dexamethasone co-treated with 1-Methyl-3-isobutylxanthine co-treated with Indomethacin co-treated with bisphenol F] results in increased expression of EPHB6 mRNA (PMID 28628672)
- [INS protein co-treated with Dexamethasone co-treated with 1-Methyl-3-isobutylxanthine co-treated with Indomethacin co-treated with bisphenol A] results in increased expression of EPHX1 mRNA (PMID 28628672)
- [INS protein co-treated with Dexamethasone co-treated with 1-Methyl-3-isobutylxanthine co-treated with Indomethacin co-treated with bisphenol F] results in increased expression of EPHX1 mRNA (PMID 28628672)
- [INS protein co-treated with Dexamethasone co-treated with 1-Methyl-3-isobutylxanthine co-treated with Indomethacin co-treated with bisphenol S] results in increased expression of EPHX1 mRNA (PMID 28628672)
- [INS protein co-treated with Dexamethasone co-treated with 1-Methyl-3-isobutylxanthine co-treated with Indomethacin co-treated with bisphenol F] results in decreased expression of EPS8 mRNA (PMID 28628672)
- [INS protein co-treated with Dexamethasone co-treated with 1-Methyl-3-isobutylxanthine co-treated with Indomethacin co-treated with bisphenol S] results in decreased expression of EPS8 mRNA (PMID 28628672)
- [INS protein co-treated with Dexamethasone co-treated with 1-Methyl-3-isobutylxanthine co-treated with Indomethacin co-treated with bisphenol F] results in increased expression of ERAL1 mRNA (PMID 28628672)
- [INS protein co-treated with Dexamethasone co-treated with 1-Methyl-3-isobutylxanthine co-treated with Indomethacin co-treated with bisphenol F] results in increased expression of ERBB2 mRNA (PMID 28628672)
- [INS protein co-treated with Dexamethasone co-treated with 1-Methyl-3-isobutylxanthine co-treated with Indomethacin co-treated with bisphenol A] results in increased expression of ERCC4 mRNA (PMID 28628672)
- [INS protein co-treated with Dexamethasone co-treated with 1-Methyl-3-isobutylxanthine co-treated with Indomethacin co-treated with bisphenol F] results in increased expression of ERCC4 mRNA (PMID 28628672)
- [INS protein co-treated with Dexamethasone co-treated with 1-Methyl-3-isobutylxanthine co-treated with Indomethacin co-treated with bisphenol F] results in increased expression of ERH mRNA (PMID 28628672)
- [INS protein co-treated with Dexamethasone co-treated with 1-Methyl-3-isobutylxanthine co-treated with Indomethacin co-treated with bisphenol F] results in increased expression of ERI3 mRNA (PMID 28628672)
- [INS protein co-treated with Dexamethasone co-treated with 1-Methyl-3-isobutylxanthine co-treated with Indomethacin co-treated with bisphenol F] results in increased expression of ERLIN2 mRNA (PMID 28628672)
- [INS protein co-treated with Dexamethasone co-treated with 1-Methyl-3-isobutylxanthine co-treated with Indomethacin co-treated with bisphenol F] results in decreased expression of ERMARD mRNA (PMID 28628672)
- [INS protein co-treated with Dexamethasone co-treated with 1-Methyl-3-isobutylxanthine co-treated with Indomethacin co-treated with bisphenol S] results in increased expression of ERO1A mRNA (PMID 28628672)
- [INS protein co-treated with Dexamethasone co-treated with 1-Methyl-3-isobutylxanthine co-treated with Indomethacin co-treated with bisphenol A] results in increased expression of ERP29 mRNA (PMID 28628672)
- ESR1 mutant form inhibits the reaction [Estradiol inhibits the reaction [Dexamethasone results in increased expression of TSC22D3 mRNA]] (PMID 23183181)
- ESR1 mutant form inhibits the reaction [Genistein inhibits the reaction [Dexamethasone results in increased expression of LEFTY1 mRNA]] (PMID 25136773)
- ESR1 mutant form inhibits the reaction [Genistein inhibits the reaction [Dexamethasone results in increased expression of TSC22D3 mRNA]] (PMID 25136773)
- ESR1 mutant form promotes the reaction [Dexamethasone results in increased expression of TSC22D3 mRNA] (PMID 23183181, 25136773)
- [Estradiol co-treated with Dexamethasone] results in decreased expression of ESR1 mRNA (PMID 23183181)
- [Estradiol co-treated with Dexamethasone] results in decreased expression of ESR1 protein (PMID 23183181)
- [Vitamin D co-treated with bisphenol A co-treated with 1-Methyl-3-isobutylxanthine co-treated with Dexamethasone co-treated with INS protein] results in increased expression of ESR2 protein (PMID 33836827)
- [INS protein co-treated with Dexamethasone co-treated with 1-Methyl-3-isobutylxanthine co-treated with Indomethacin co-treated with bisphenol A] results in decreased expression of ESYT1 mRNA (PMID 28628672)
- [INS protein co-treated with Dexamethasone co-treated with 1-Methyl-3-isobutylxanthine co-treated with Indomethacin co-treated with bisphenol F] results in decreased expression of ETFA mRNA (PMID 28628672)
- [INS protein co-treated with Dexamethasone co-treated with 1-Methyl-3-isobutylxanthine co-treated with Indomethacin co-treated with bisphenol A] results in decreased expression of ETS2 mRNA (PMID 28628672)
- [INS protein co-treated with Dexamethasone co-treated with 1-Methyl-3-isobutylxanthine co-treated with Indomethacin co-treated with bisphenol S] results in increased expression of ETV5 mRNA (PMID 28628672)
- [INS protein co-treated with Dexamethasone co-treated with 1-Methyl-3-isobutylxanthine co-treated with Indomethacin co-treated with bisphenol A] results in decreased expression of EVA1A mRNA (PMID 28628672)
- [INS protein co-treated with Dexamethasone co-treated with 1-Methyl-3-isobutylxanthine co-treated with Indomethacin co-treated with bisphenol S] results in decreased expression of EVA1A mRNA (PMID 28628672)
- [INS protein co-treated with Dexamethasone co-treated with 1-Methyl-3-isobutylxanthine co-treated with Indomethacin] results in decreased expression of EVA1A mRNA (PMID 28628672)
- [INS protein co-treated with Dexamethasone co-treated with 1-Methyl-3-isobutylxanthine co-treated with Indomethacin co-treated with bisphenol A] results in increased expression of EVI2A mRNA (PMID 28628672)
- [INS protein co-treated with Dexamethasone co-treated with 1-Methyl-3-isobutylxanthine co-treated with Indomethacin co-treated with bisphenol F] results in decreased expression of EXOC3 mRNA (PMID 28628672)
- [INS protein co-treated with Dexamethasone co-treated with 1-Methyl-3-isobutylxanthine co-treated with Indomethacin co-treated with bisphenol S] results in decreased expression of EXOC3 mRNA (PMID 28628672)
- [INS protein co-treated with Dexamethasone co-treated with 1-Methyl-3-isobutylxanthine co-treated with Indomethacin co-treated with bisphenol S] results in decreased expression of EXOC7 mRNA (PMID 28628672)
- [INS protein co-treated with Dexamethasone co-treated with 1-Methyl-3-isobutylxanthine co-treated with Indomethacin co-treated with bisphenol A] results in increased expression of EXOC8 mRNA (PMID 28628672)
- [INS protein co-treated with Dexamethasone co-treated with 1-Methyl-3-isobutylxanthine co-treated with Indomethacin co-treated with bisphenol F] results in increased expression of EXOC8 mRNA (PMID 28628672)
- [INS protein co-treated with Dexamethasone co-treated with 1-Methyl-3-isobutylxanthine co-treated with Indomethacin co-treated with bisphenol S] results in increased expression of EXOC8 mRNA (PMID 28628672)
- [INS protein co-treated with Dexamethasone co-treated with 1-Methyl-3-isobutylxanthine co-treated with Indomethacin co-treated with bisphenol F] results in increased expression of EXOSC3 mRNA (PMID 28628672)
- [INS protein co-treated with Dexamethasone co-treated with 1-Methyl-3-isobutylxanthine co-treated with Indomethacin co-treated with bisphenol F] results in increased expression of EXT2 mRNA (PMID 28628672)
- [INS protein co-treated with Dexamethasone co-treated with 1-Methyl-3-isobutylxanthine co-treated with Indomethacin co-treated with bisphenol A] results in increased expression of EYA3 mRNA (PMID 28628672)
- [Ascorbic Acid co-treated with beta-glycerophosphoric acid co-treated with Dexamethasone] results in increased expression of EZH1 mRNA (PMID 26424790)
- [Ascorbic Acid co-treated with beta-glycerophosphoric acid co-treated with Dexamethasone] results in decreased expression of EZH2 mRNA (PMID 26424790)
- [Ascorbic Acid co-treated with beta-glycerophosphoric acid co-treated with Dexamethasone] results in decreased expression of EZH2 protein (PMID 26424790)
- EZH2 protein inhibits the reaction [[Ascorbic Acid co-treated with beta-glycerophosphoric acid co-treated with Dexamethasone] results in increased expression of RUNX2 mRNA] (PMID 26424790)
- EZH2 protein inhibits the reaction [[Ascorbic Acid co-treated with beta-glycerophosphoric acid co-treated with Dexamethasone] results in increased expression of SATB2 mRNA] (PMID 26424790)
- EZH2 protein inhibits the reaction [[Ascorbic Acid co-treated with beta-glycerophosphoric acid co-treated with Dexamethasone] results in increased expression of TNFRSF11B mRNA] (PMID 26424790)
- [INS protein co-treated with Dexamethasone co-treated with 1-Methyl-3-isobutylxanthine co-treated with Indomethacin co-treated with bisphenol A] results in increased expression of F11R mRNA (PMID 28628672)
- Dexamethasone promotes the reaction [F2 protein results in increased expression of F3 mRNA] (PMID 11733402)
- [Dexamethasone co-treated with Lenalidomide co-treated with Bortezomib] results in increased expression of F3 mRNA (PMID 23696885)
- [Dexamethasone co-treated with Lenalidomide co-treated with Bortezomib] results in increased expression of F3 protein (PMID 23696885)
- [Dexamethasone co-treated with Lenalidomide] results in increased expression of F3 mRNA (PMID 23696885)
- [Dexamethasone co-treated with Lenalidomide] results in increased expression of F3 protein (PMID 23696885)
- [INS protein co-treated with Dexamethasone co-treated with 1-Methyl-3-isobutylxanthine co-treated with Indomethacin co-treated with bisphenol S] results in decreased expression of F8A1 mRNA (PMID 28628672)
- [1-Methyl-3-isobutylxanthine co-treated with Dexamethasone co-treated with INS protein] results in increased expression of FABP4 mRNA (PMID 26200599)
- [1-Methyl-3-isobutylxanthine co-treated with INS protein co-treated with Dexamethasone] results in increased expression of FABP4 mRNA (PMID 28437481)
- [1-Methyl-3-isobutylxanthine co-treated with INS protein co-treated with Dexamethasone] results in increased expression of FABP4 protein (PMID 28437481)
- 2-chloro-5-nitrobenzanilide inhibits the reaction [[Dexamethasone co-treated with Rosiglitazone co-treated with 1-Methyl-3-isobutylxanthine co-treated with INS protein] results in increased expression of FABP4 protein] (PMID 29782964)
- [Ascorbic Acid co-treated with beta-glycerophosphoric acid co-treated with Dexamethasone co-treated with INS protein] results in increased expression of FABP4 mRNA (PMID 25932594)
- avobenzone promotes the reaction [[Dexamethasone co-treated with 1-Methyl-3-isobutylxanthine co-treated with INS protein] results in increased expression of FABP4 mRNA] (PMID 31016361)
- avobenzone promotes the reaction [[Glucose co-treated with Dexamethasone co-treated with 1-Methyl-3-isobutylxanthine co-treated with INS1 protein] results in increased expression of FABP4 mRNA] (PMID 32407875)
- [Bismuth affects the susceptibility to [INS protein co-treated with Dexamethasone co-treated with Indomethacin co-treated with 1-Methyl-3-isobutylxanthine]] which results in decreased expression of FABP4 mRNA (PMID 34560244)
- [bisphenol F co-treated with Dexamethasone co-treated with 1-Methyl-3-isobutylxanthine co-treated with INS protein] affects the expression of FABP4 protein (PMID 33865937)
- [bisphenol F co-treated with Dexamethasone co-treated with 1-Methyl-3-isobutylxanthine co-treated with INS protein] results in increased expression of FABP4 mRNA (PMID 33865937)
- [bisphenol S co-treated with Dexamethasone co-treated with 1-Methyl-3-isobutylxanthine co-treated with INS protein] results in increased expression of FABP4 mRNA (PMID 33865937)
- [bisphenol S co-treated with Dexamethasone co-treated with 1-Methyl-3-isobutylxanthine co-treated with INS protein] results in increased expression of FABP4 protein (PMID 33865937)
- cordycepin inhibits the reaction [[Dexamethasone co-treated with Insulin co-treated with Indomethacin co-treated with 1-Methyl-3-isobutylxanthine] results in increased expression of FABP4 mRNA] (PMID 34575692)
- Corticosterone inhibits the reaction [[Dexamethasone co-treated with Rosiglitazone co-treated with 1-Methyl-3-isobutylxanthine co-treated with INS protein] results in increased expression of FABP4 protein] (PMID 29782964)
- cyclohexylphenylketone inhibits the reaction [[Dexamethasone co-treated with Rosiglitazone co-treated with 1-Methyl-3-isobutylxanthine co-treated with INS protein] results in increased expression of FABP4 protein] (PMID 29782964)
- Cyproterone Acetate inhibits the reaction [[Dexamethasone co-treated with Rosiglitazone co-treated with 1-Methyl-3-isobutylxanthine co-treated with INS protein] results in increased expression of FABP4 protein] (PMID 29782964)
- [Dexamethasone co-treated with 1-Methyl-3-isobutylxanthine co-treated with INS protein] results in increased expression of FABP4 mRNA (PMID 31016361, 34864131)
- [Dexamethasone co-treated with Insulin co-treated with Indomethacin co-treated with 1-Methyl-3-isobutylxanthine] results in increased expression of FABP4 mRNA (PMID 34575692)
- [Dexamethasone co-treated with Rosiglitazone co-treated with 1-Methyl-3-isobutylxanthine co-treated with INS protein] results in increased expression of FABP4 protein (PMID 29782964)
- Dichlorodiphenyl Dichloroethylene promotes the reaction [[1-Methyl-3-isobutylxanthine co-treated with Dexamethasone co-treated with INS protein] results in increased expression of FABP4 mRNA] (PMID 26200599)
- Diethylhexyl Phthalate promotes the reaction [[Dexamethasone co-treated with 1-Methyl-3-isobutylxanthine co-treated with INS protein] results in increased expression of FABP4 mRNA] (PMID 34864131)
- diethyl sulfate inhibits the reaction [[Dexamethasone co-treated with Rosiglitazone co-treated with 1-Methyl-3-isobutylxanthine co-treated with INS protein] results in increased expression of FABP4 protein] (PMID 29782964)
- dioxybenzone promotes the reaction [[Glucose co-treated with Dexamethasone co-treated with 1-Methyl-3-isobutylxanthine co-treated with INS1 protein] results in increased expression of FABP4 mRNA] (PMID 32407875)
- Equilin inhibits the reaction [[Dexamethasone co-treated with Rosiglitazone co-treated with 1-Methyl-3-isobutylxanthine co-treated with INS protein] results in increased expression of FABP4 protein] (PMID 29782964)
- [Glucose co-treated with Dexamethasone co-treated with 1-Methyl-3-isobutylxanthine co-treated with INS1 protein] results in increased expression of FABP4 mRNA (PMID 32407875)
- [INS protein co-treated with 1-Methyl-3-isobutylxanthine co-treated with Dexamethasone co-treated with Rosiglitazone co-treated with bisphenol AF] results in increased expression of FABP4 mRNA (PMID 31596606)
- [INS protein co-treated with 1-Methyl-3-isobutylxanthine co-treated with Dexamethasone co-treated with Rosiglitazone] results in increased expression of FABP4 mRNA (PMID 31596606)
- [INS protein co-treated with 1-Methyl-3-isobutylxanthine co-treated with Dexamethasone co-treated with Rosiglitazone] results in increased expression of FABP4 protein (PMID 31596606)
- [INS protein co-treated with Dexamethasone co-treated with 1-Methyl-3-isobutylxanthine co-treated with Indomethacin] results in increased expression of FABP4 mRNA (PMID 28628672)
- Mifepristone inhibits the reaction [[Dexamethasone co-treated with Rosiglitazone co-treated with 1-Methyl-3-isobutylxanthine co-treated with INS protein] results in increased expression of FABP4 protein] (PMID 29782964)
- Mifepristone inhibits the reaction [Dexamethasone results in increased expression of FABP4 protein] (PMID 24418828, 27003841)
- N-dichlorofluoromethylthio-N',N'-dimethyl-N-p-tolylsulfamide inhibits the reaction [[Dexamethasone co-treated with Rosiglitazone co-treated with 1-Methyl-3-isobutylxanthine co-treated with INS protein] results in increased expression of FABP4 protein] (PMID 29782964)
- Norethindrone inhibits the reaction [[Dexamethasone co-treated with Rosiglitazone co-treated with 1-Methyl-3-isobutylxanthine co-treated with INS protein] results in increased expression of FABP4 protein] (PMID 29782964)
- Norgestrel inhibits the reaction [[Dexamethasone co-treated with Rosiglitazone co-treated with 1-Methyl-3-isobutylxanthine co-treated with INS protein] results in increased expression of FABP4 protein] (PMID 29782964)
- octocrylene promotes the reaction [[Dexamethasone co-treated with 1-Methyl-3-isobutylxanthine co-treated with INS protein] results in increased expression of FABP4 mRNA] (PMID 34864131)
- oxybenzone promotes the reaction [[Dexamethasone co-treated with 1-Methyl-3-isobutylxanthine co-treated with INS protein] results in increased expression of FABP4 mRNA] (PMID 34864131)
- oxybenzone promotes the reaction [[Glucose co-treated with Dexamethasone co-treated with 1-Methyl-3-isobutylxanthine co-treated with INS1 protein] results in increased expression of FABP4 mRNA] (PMID 32407875)
- [Rosiglitazone co-treated with 1-Methyl-3-isobutylxanthine co-treated with Dexamethasone co-treated with Indomethacin co-treated with INS protein] results in increased expression of FABP4 mRNA (PMID 23086663)
- [Rosiglitazone co-treated with Dexamethasone co-treated with 1-Methyl-3-isobutylxanthine co-treated with INS protein] results in increased expression of FABP4 mRNA (PMID 20206132, 33865937)
- [Rosiglitazone co-treated with Dexamethasone co-treated with 1-Methyl-3-isobutylxanthine co-treated with INS protein] results in increased expression of FABP4 protein (PMID 33865937)
- [Rosiglitazone co-treated with TF protein co-treated with INS protein co-treated with Dexamethasone co-treated with 1-Methyl-3-isobutylxanthine co-treated with Hydrocortisone co-treated with Triiodothyronine] results in increased expression of FABP4 mRNA (PMID 33476690)
- Rosmarinic Acid inhibits the reaction [[Rosiglitazone co-treated with TF protein co-treated with INS protein co-treated with Dexamethasone co-treated with 1-Methyl-3-isobutylxanthine co-treated with Hydrocortisone co-treated with Triiodothyronine] results in increased expression of FABP4 mRNA] (PMID 33476690)
- Spironolactone inhibits the reaction [[Dexamethasone co-treated with Rosiglitazone co-treated with 1-Methyl-3-isobutylxanthine co-treated with INS protein] results in increased expression of FABP4 protein] (PMID 29782964)
- T 0070907 inhibits the reaction [[Rosiglitazone co-treated with 1-Methyl-3-isobutylxanthine co-treated with Dexamethasone co-treated with Indomethacin co-treated with INS protein] results in increased expression of FABP4 mRNA] (PMID 23086663)
- T 0070907 inhibits the reaction [[triflumizol co-treated with 1-Methyl-3-isobutylxanthine co-treated with Dexamethasone co-treated with Indomethacin co-treated with INS protein] results in increased expression of FABP4 mRNA] (PMID 23086663)
- TGFB1 protein inhibits the reaction [[Rosiglitazone co-treated with Dexamethasone co-treated with 1-Methyl-3-isobutylxanthine co-treated with INS protein] results in increased expression of FABP4 mRNA] (PMID 20206132)
- thiocarbohydrazide inhibits the reaction [[Dexamethasone co-treated with Rosiglitazone co-treated with 1-Methyl-3-isobutylxanthine co-treated with INS protein] results in increased expression of FABP4 protein] (PMID 29782964)
- [triflumizol co-treated with 1-Methyl-3-isobutylxanthine co-treated with Dexamethasone co-treated with Indomethacin co-treated with INS protein] results in increased expression of FABP4 mRNA (PMID 23086663)
- [Vitamin D co-treated with bisphenol A co-treated with 1-Methyl-3-isobutylxanthine co-treated with Dexamethasone co-treated with INS protein] results in increased expression of FABP4 protein (PMID 33836827)
- [INS protein co-treated with Dexamethasone co-treated with 1-Methyl-3-isobutylxanthine co-treated with Indomethacin] results in increased expression of FABP5 mRNA (PMID 28628672)
- [INS protein co-treated with Dexamethasone co-treated with 1-Methyl-3-isobutylxanthine co-treated with Indomethacin] results in increased expression of FADS1 mRNA (PMID 28628672)
- [INS protein co-treated with Dexamethasone co-treated with 1-Methyl-3-isobutylxanthine co-treated with Indomethacin co-treated with bisphenol F] results in increased expression of FADS2 mRNA (PMID 28628672)
- [INS protein co-treated with Dexamethasone co-treated with 1-Methyl-3-isobutylxanthine co-treated with Indomethacin co-treated with bisphenol S] results in increased expression of FADS3 mRNA (PMID 28628672)
- [INS protein co-treated with Dexamethasone co-treated with 1-Methyl-3-isobutylxanthine co-treated with Indomethacin co-treated with bisphenol A] results in decreased expression of FAH mRNA (PMID 28628672)
- [INS protein co-treated with Dexamethasone co-treated with 1-Methyl-3-isobutylxanthine co-treated with Indomethacin co-treated with bisphenol F] results in increased expression of FAM114A2 mRNA (PMID 28628672)
- [INS protein co-treated with Dexamethasone co-treated with 1-Methyl-3-isobutylxanthine co-treated with Indomethacin co-treated with bisphenol A] results in decreased expression of FAM120A mRNA (PMID 28628672)
- [INS protein co-treated with Dexamethasone co-treated with 1-Methyl-3-isobutylxanthine co-treated with Indomethacin co-treated with bisphenol F] results in decreased expression of FAM120A mRNA (PMID 28628672)
- [INS protein co-treated with Dexamethasone co-treated with 1-Methyl-3-isobutylxanthine co-treated with Indomethacin co-treated with bisphenol S] results in decreased expression of FAM120A mRNA (PMID 28628672)
- [INS protein co-treated with Dexamethasone co-treated with 1-Methyl-3-isobutylxanthine co-treated with Indomethacin co-treated with bisphenol F] results in decreased expression of FAM120B mRNA (PMID 28628672)
- [INS protein co-treated with Dexamethasone co-treated with 1-Methyl-3-isobutylxanthine co-treated with Indomethacin co-treated with bisphenol S] results in decreased expression of FAM120B mRNA (PMID 28628672)
- [INS protein co-treated with Dexamethasone co-treated with 1-Methyl-3-isobutylxanthine co-treated with Indomethacin co-treated with bisphenol S] results in decreased expression of FAM133B mRNA (PMID 28628672)
- [INS protein co-treated with Dexamethasone co-treated with 1-Methyl-3-isobutylxanthine co-treated with Indomethacin co-treated with bisphenol F] results in decreased expression of FAM156A mRNA (PMID 28628672)
- [INS protein co-treated with Dexamethasone co-treated with 1-Methyl-3-isobutylxanthine co-treated with Indomethacin co-treated with bisphenol F] results in decreased expression of FAM162A mRNA (PMID 28628672)
- [INS protein co-treated with Dexamethasone co-treated with 1-Methyl-3-isobutylxanthine co-treated with Indomethacin co-treated with bisphenol S] results in increased expression of FAM162A mRNA (PMID 28628672)
- [INS protein co-treated with Dexamethasone co-treated with 1-Methyl-3-isobutylxanthine co-treated with Indomethacin co-treated with bisphenol S] results in increased expression of FAM171A1 mRNA (PMID 28628672)
- [INS protein co-treated with Dexamethasone co-treated with 1-Methyl-3-isobutylxanthine co-treated with Indomethacin co-treated with bisphenol F] results in increased expression of FAM171B mRNA (PMID 28628672)
- [INS protein co-treated with Dexamethasone co-treated with 1-Methyl-3-isobutylxanthine co-treated with Indomethacin co-treated with bisphenol A] results in increased expression of FAM199X mRNA (PMID 28628672)
- [INS protein co-treated with Dexamethasone co-treated with 1-Methyl-3-isobutylxanthine co-treated with Indomethacin co-treated with bisphenol F] results in increased expression of FAM199X mRNA (PMID 28628672)
- [INS protein co-treated with Dexamethasone co-treated with 1-Methyl-3-isobutylxanthine co-treated with Indomethacin co-treated with bisphenol F] results in decreased expression of FAM20C mRNA (PMID 28628672)
- [INS protein co-treated with Dexamethasone co-treated with 1-Methyl-3-isobutylxanthine co-treated with Indomethacin co-treated with bisphenol A] results in increased expression of FAM210B mRNA (PMID 28628672)
- [INS protein co-treated with Dexamethasone co-treated with 1-Methyl-3-isobutylxanthine co-treated with Indomethacin co-treated with bisphenol F] results in decreased expression of FAM219B mRNA (PMID 28628672)
- [INS protein co-treated with Dexamethasone co-treated with 1-Methyl-3-isobutylxanthine co-treated with Indomethacin co-treated with bisphenol F] results in increased expression of FAM222A mRNA (PMID 28628672)
- [INS protein co-treated with Dexamethasone co-treated with 1-Methyl-3-isobutylxanthine co-treated with Indomethacin co-treated with bisphenol F] results in increased expression of FAM234B mRNA (PMID 28628672)
- [INS protein co-treated with Dexamethasone co-treated with 1-Methyl-3-isobutylxanthine co-treated with Indomethacin co-treated with bisphenol A] results in increased expression of FAM241A mRNA (PMID 28628672)
- [INS protein co-treated with Dexamethasone co-treated with 1-Methyl-3-isobutylxanthine co-treated with Indomethacin co-treated with bisphenol F] results in increased expression of FAM241A mRNA (PMID 28628672)
- [INS protein co-treated with Dexamethasone co-treated with 1-Methyl-3-isobutylxanthine co-treated with Indomethacin co-treated with bisphenol F] results in decreased expression of FAM32A mRNA (PMID 28628672)
- [INS protein co-treated with Dexamethasone co-treated with 1-Methyl-3-isobutylxanthine co-treated with Indomethacin co-treated with bisphenol A] results in increased expression of FAM50B mRNA (PMID 28628672)
- [INS protein co-treated with Dexamethasone co-treated with 1-Methyl-3-isobutylxanthine co-treated with Indomethacin co-treated with bisphenol S] results in increased expression of FAM76A mRNA (PMID 28628672)
- [INS protein co-treated with Dexamethasone co-treated with 1-Methyl-3-isobutylxanthine co-treated with Indomethacin co-treated with bisphenol F] results in increased expression of FAM78A mRNA (PMID 28628672)
- [INS protein co-treated with Dexamethasone co-treated with 1-Methyl-3-isobutylxanthine co-treated with Indomethacin co-treated with bisphenol A] results in increased expression of FAM83H mRNA (PMID 28628672)
- [INS protein co-treated with Dexamethasone co-treated with 1-Methyl-3-isobutylxanthine co-treated with Indomethacin co-treated with bisphenol S] results in increased expression of FAM83H mRNA (PMID 28628672)
- [INS protein co-treated with Dexamethasone co-treated with 1-Methyl-3-isobutylxanthine co-treated with Indomethacin co-treated with bisphenol S] results in decreased expression of FAM91A1 mRNA (PMID 28628672)
- [INS protein co-treated with Dexamethasone co-treated with 1-Methyl-3-isobutylxanthine co-treated with Indomethacin co-treated with bisphenol F] results in increased expression of FAM98C mRNA (PMID 28628672)
- [INS protein co-treated with Dexamethasone co-treated with 1-Methyl-3-isobutylxanthine co-treated with Indomethacin co-treated with bisphenol S] results in decreased expression of FAN1 mRNA (PMID 28628672)
- [INS protein co-treated with Dexamethasone co-treated with 1-Methyl-3-isobutylxanthine co-treated with Indomethacin co-treated with bisphenol S] results in decreased expression of FANCI mRNA (PMID 28628672)
- [Ascorbic Acid co-treated with beta-glycerophosphoric acid co-treated with Dexamethasone] results in decreased expression of FANCL mRNA (PMID 26424790)
- [INS protein co-treated with Dexamethasone co-treated with 1-Methyl-3-isobutylxanthine co-treated with Indomethacin co-treated with bisphenol A] results in decreased expression of FAP mRNA (PMID 28628672)
- [INS protein co-treated with Dexamethasone co-treated with 1-Methyl-3-isobutylxanthine co-treated with Indomethacin co-treated with bisphenol S] results in increased expression of FAP mRNA (PMID 28628672)
- [INS protein co-treated with Dexamethasone co-treated with 1-Methyl-3-isobutylxanthine co-treated with Indomethacin co-treated with bisphenol A] results in decreased expression of FAR2 mRNA (PMID 28628672)
- [INS protein co-treated with Dexamethasone co-treated with 1-Methyl-3-isobutylxanthine co-treated with Indomethacin co-treated with bisphenol F] results in decreased expression of FARSA mRNA (PMID 28628672)
- [1-Methyl-3-isobutylxanthine co-treated with Dexamethasone co-treated with INS protein] results in increased expression of FASN mRNA (PMID 26200599)
- Dichlorodiphenyl Dichloroethylene promotes the reaction [[1-Methyl-3-isobutylxanthine co-treated with Dexamethasone co-treated with INS protein] results in increased expression of FASN mRNA] (PMID 26200599)
- FASN protein results in decreased susceptibility to [INS protein co-treated with 1-Methyl-3-isobutylxanthine co-treated with Dexamethasone] (PMID 26670611)
- Mifepristone inhibits the reaction [Dexamethasone results in increased expression of FASN mRNA] (PMID 34273429)
